# Basan syndrome
KEGG disease H02296
Also called: Ectodermal dysplasia absent dermatoglyphics
Category: Congenital malformation

Basan syndrome is a rare autosomal dominant ectodermal dysplasia, characterized by rapidly healing congenital acral bullae, congenital milia and lack of fingerprints. Other phenotypes include contractures of digits, hypohidrosis, palmoplantar keratoderma, and nail dystrophy. A mutation in the SMARCAD1 gene was recently reported to cause Basan syndrome.

[Genes]
SMARCAD1 (SNF2 related chromatin remodeling ATPase with DExD box 1)

[Pathways]
Signaling pathways regulating pluripotency of stem cells (hsa04550)

[Classification]
Human diseases in ICD-11 classification > 20 Developmental anomalies > Multiple developmental anomalies or syndromes > LD27  Syndromes with skin or mucosal anomalies as a major feature

[Cross-references]
ICD-11: LD27.0Y
MeSH: C537659
OMIM: 129200

[References]
Li M et al. Genome-wide linkage analysis and whole-genome sequencing identify a recurrent SMARCAD1 variant in a unique Chinese family with Basan syndrome. Eur J Hum Genet 24:1367-70 (2016) doi:10.1038/ejhg.2016.15
Marks KC et al. Analysis of two candidate genes for Basan syndrome. Am J Med Genet A 164A:1188-91 (2014) doi:10.1002/ajmg.a.36438
